Reaction: phloretin acylhydrolase (phloroglucinol-forming)
KEGG reaction R02901

## Equation
Phloretin + H2O <=> Phloretate + Phloroglucinol

## Compounds
H2O (C00001, H2O)
Phloretin (C00774, C15H14O5)
Phloretate (C01744, C9H10O3)
Phloroglucinol (C02183, C6H6O3)

## Substrate-product pairs
Phloretin / Phloretate (RC00800)
Phloretin / Phloroglucinol (RC00801)

## Pathways
Degradation of flavonoids (map00946)
Metabolic pathways (map01100)

## Modules
Flavone degradation, luteolin/apigenin => DHCA/phloretate (M00967)

## Enzymes
phloretin hydrolase (EC 3.7.1.4)

## Orthologs
phloretin hydrolase (phy, K22906)

## Cross-references
RHEA: 23399
